Regulated entity: fumarate(2-)
Type: small molecule
Organism: Homo sapiens
Identifier: CHEBI:29806

Curated causal relations that act on it:
1. ADSL (Adenylosuccinate lyase) up-regulates the quantity of fumarate(2-) (small molecule) by chemical modification.
  Evidence (PMID 22812634; Homo sapiens): ADSL carries out two non-sequential steps of de novo AMP synthesis, the conversion of succinylaminoimidazolecarboxamide ribonucleotide (SAICAR) and succinyladenosine monophosphate (SAMP) into aminoimidazolecarboxamide ribotide (AICAR) and adenosine monophosphate (AMP), respectively, with the concomitant release of fumarate in each case
2. Succinate dehydrogenase-Mitochondrial respiratory chain complex II (complex: SDHB, tri-mu-sulfido-mu3-sulfido-triiron, SDHD, SDHC, Fe2S2 iron-sulfur cluster, tetra-mu3-sulfido-tetrairon, SDHA) up-regulates the quantity of fumarate(2-) (small molecule) by chemical modification.
  Evidence (PMID 16143825; Homo sapiens): Mitochondrial succinate dehydrogenase (SDH) consists merely of four nuclearly encoded subunits. It participates in the electron transfer in the respiratory chain and in succinate catabolism in the Krebs cycle. The SDH enzyme, also known as respiratory chain complex II, faces the mitochondrial matrix and is bound to the inner membrane. The human enzyme readily oxidizes succinate to fumarate, while the reverse reaction is hardly detectable in most human cells and tissues under standard conditions.
3. N(6)-(1,2-dicarboxylatoethyl)-AMP(4-) (small molecule) up-regulates the quantity of fumarate(2-) (small molecule) as its precursor.
  Evidence (PMID 22812634; Homo sapiens): ADSL carries out two non-sequential steps of de novo AMP synthesis, the conversion of succinylaminoimidazolecarboxamide ribonucleotide (SAICAR) and succinyladenosine monophosphate (SAMP) into aminoimidazolecarboxamide ribotide (AICAR) and adenosine monophosphate (AMP), respectively, with the concomitant release of fumarate in each case
4. SAICAR(4-) (small molecule) up-regulates the quantity of fumarate(2-) (small molecule) as its precursor.
  Evidence (PMID 22812634; Homo sapiens): ADSL carries out two non-sequential steps of de novo AMP synthesis, the conversion of succinylaminoimidazolecarboxamide ribonucleotide (SAICAR) and succinyladenosine monophosphate (SAMP) into aminoimidazolecarboxamide ribotide (AICAR) and adenosine monophosphate (AMP), respectively, with the concomitant release of fumarate in each case
5. succinate(2-) (small molecule) up-regulates the quantity of fumarate(2-) (small molecule) as its precursor.
  Evidence (PMID 16143825; Homo sapiens): Mitochondrial succinate dehydrogenase (SDH) consists merely of four nuclearly encoded subunits. It participates in the electron transfer in the respiratory chain and in succinate catabolism in the Krebs cycle. The SDH enzyme, also known as respiratory chain complex II, faces the mitochondrial matrix and is bound to the inner membrane. The human enzyme readily oxidizes succinate to fumarate, while the reverse reaction is hardly detectable in most human cells and tissues under standard conditions.
6. FH (Fumarate hydratase, mitochondrial) down-regulates the quantity of fumarate(2-) (small molecule) by chemical modification.
  Evidence (PMID 30761759; Homo sapiens): Fumarate hydratases (FHs, fumarases) catalyze the reversible conversion of fumarate into l-malate. FHs are distributed over all organisms and play important roles in energy production, DNA repair and as tumor suppressors.